Pathway figure: Regulatory Roles of Exosome-Derived ncRNAs in SCI Inflammation ceRNA Networks and Molecular Pathways
Paper: Exosome-derived ncRNAs and proteins: inflammation regulatory mechanisms and biomarker potential in spinal cord injury. Yongliang Wang, et al. Front Mol Biosci. 2026 Mar 31;13(NA). PMC13076182, F2
Automatic matches of the figure's words to Homo sapiens gene names (unchecked): TLR4, MYD88, TRAF6, NLRP3

Caption: Regulatory Roles of Exosome-Derived ncRNAs in SCI Inflammation ceRNA Networks and Molecular Pathways. The diagram illustrates how exosome-derived non-coding RNAs (ncRNAs) enter recipient cells and modulate intracellular signaling pathways to reduce inflammation and promote repair in SCI. ceRNA Network (Left): The long non-coding RNA lncGm37494 functions as a competing endogenous RNA (ceRNA) or “molecular sponge” for miR-130b. This sponging effect prevents miR-130b from silencing its target, PPARγ, thereby facilitating its protein translation and downstream therapeutic effects. NLRP3 Inflammasome Regulation (Center): Exosomal miR-138 exerts an anti-inflammatory effect by directly targeting and inhibiting NLRP3, preventing the assembly of the inflammasome complex (consisting of NLRP3, ASC, and Pro-caspase-1). NF-κB Signaling Pathway (Right): Upon activation of the TLR4 receptor and MyD88, the signal is normally propagated through TRAF6. However, exosomal miR-146a inhibits TRAF6, effectively blocking the phosphorylation of the IKK complex. This blockade prevents the nuclear translocation of the NF-κB dimer (p50/p65). Nuclear Outcome (Bottom): The combined regulation leads to decreased transcription of pro-inflammatory cytokines (IL-1β & TNF-α) and increased transcription of tissue repair genes within the nucleus. T (Red T-bar): Represents direct inhibition or suppression of a target molecule (e.g., miR-146a inhibiting TRAF6). → (Black Arrow): Indicates activation, stimulation, or the downstream flow of a signaling pathway. X (Red Cross): Indicates the blockage or interruption of a signaling step (e.g., blocking the IKK complex). Red Curved Arrow (at Nucleus): Indicates the failure of the NF-κB complex to translocate into the nucleus. Red Downward Arrow (↓): Indicates downregulation or decreased expression. Green Upward Arrow (↑): Indicates upregulation or increased expression. Orange Semi-circles: miRNA molecules (e.g., miR-130b). Double Helix: DNA or RNA strands
